Glycan: Levantetraose
KEGG glycan G02055
Also called: (Fru)1 (Fruf)3

Properties:
Mass: 666.6
Composition: (Fru)1 (Fruf)3

Cross-references:
CCSD
:
11321
12278
16020
GlyTouCan:
G24718DZ
JCGGDB:
JCGG-STR031089
